Proposed potential therapeutic targets in Erythroleukemia
Erythroleukemia-Historical perspectives and recent advances in diagnosis and management. Prajwal Boddu, et al. Blood Rev. ;32(2):96-105. PMC5857409, Figure 4

Proposed potential therapeutic targets in Erythroleukemia. A wide range of signaling pathway mutations (JAK2, NTRK1, ALK), epigenetic alterations (Hypomethylating agents, LSD-1 inhibitors, bromodomain inhibitors), and microRNA dysregulation (microRNA therapies) present with multiple options for therapeutic targeting. Abbreviations used: BRD-bromodomain reading proteins, miR-microRNA, EpoR-Erythropoietin receptor

Candidate Homo sapiens genes, from OCR of the figure and alias matching: EPOR, ALK, CHP2
